# Pyridoxal
KEGG compound C00250

Properties
  Formula: C8H9NO3
  Exact mass: 167.0582
  Mol weight: 167.16

Reactions
  Pyridoxal phosphate + H2O <=> Pyridoxal + Orthophosphate (R00173, EC 3.1.3.74)
  ATP + Pyridoxal <=> ADP + Pyridoxal phosphate (R00174, EC 2.7.1.35)
  Pyridoxal + NAD+ <=> 4-Pyridoxolactone + NADH + H+ (R01707, EC 1.1.1.107)
  Pyridoxine + NADP+ <=> Pyridoxal + NADPH + H+ (R01708, EC 1.1.1.65)
  Pyridoxal + Oxygen + H2O <=> 4-Pyridoxate + Hydrogen peroxide (R01709, EC 1.2.3.1, 1.2.3.8)
  Pyridoxamine + H2O + Oxygen <=> Pyridoxal + Ammonia + Hydrogen peroxide (R01710, EC 1.4.3.5)
  Pyridoxine + Oxygen <=> Pyridoxal + Hydrogen peroxide (R01711, EC 1.1.3.12, 1.4.3.5)
  Pyridoxamine + Pyruvate <=> Pyridoxal + L-Alanine (R01712, EC 2.6.1.30)
  Pyridoxamine + Oxaloacetate <=> Pyridoxal + L-Aspartate (R01713, EC 2.6.1.31)
  Pyridoxamine + 2-Oxoglutarate <=> Pyridoxal + D-Glutamate (R05839, EC 2.6.1.54)

Pathways
  Vitamin B6 metabolism (map00750)
  Metabolic pathways (map01100)
  Microbial metabolism in diverse environments (map01120)
  Biosynthesis of cofactors (map01240)
  Vitamin digestion and absorption (map04977)

Classification
  Compounds with biological roles > Vitamins and cofactors > Vitamins > Water-soluble vitamins
  Risk category of Japanese OTC drugs > Third-class OTC drugs > Inorganic and organic chemicals > Pyridoxine hydrochloride

Cross-references
  CAS: 66-72-8
  PubChem: 3549
  ChEBI: 17310
  KNApSAcK: C00007509
  PDB-CCD: PXL[PDBj]
  J-GLOBAL: J2.361B
